XB-ART-1813:A novel G protein-coupled receptor, related to GPR4, is required for assembly of the cortical actin skeleton in early Xenopus embryos.
Organism: Xenopus laevis
Type: Gene Ontology causal activity model

Activities:
1. activity of gpr4l.L [over expression analysis: PMID 15930112]
   is causally upstream of or within wound healing [anti-sense experiment, over expression analysis: PMID 15930112]; cortical actin cytoskeleton organization [anti-sense experiment, over expression analysis: PMID 15930112]; convergent extension involved in gastrulation [over expression analysis: PMID 15930112]; gastrulation with mouth forming second [anti-sense experiment, over expression analysis: PMID 15930112]

Gene products: gpr4l.L